EA improves ERK signaling pathways through the regulation of neuroendocrine cytokines in myocardial hypertrophic rats
Electroacupuncture at PC6 (Neiguan) Improves Extracellular Signal-Regulated Kinase Signaling Pathways Through the Regulation of Neuroendocrine Cytokines in Myocardial Hypertrophic Rats. Jia Li, et al. Evid Based Complement Alternat Med. 2012;2012:792820. PMC3163147, F6

EA improves ERK signaling pathways through the regulation of neuroendocrine cytokines in myocardial hypertrophic rats. The proposed hypothetic mechanism of acupuncture affecting the heart acupuncture indeed improves the cardiac function in MH, and this effect has a close relation with ERK signaling pathway through regulating the role of neuroendocrine cytokines.
